One subsystem of Lesiczka2024 - Genome-scale Metabolic Model Midichloria mitochondrii (BioModels MODEL2404170001), a genome-scale metabolic model of Candidatus Midichloria mitochondrii: 9 reactions and 8 genes.
The model assigns no subsystems; reactions are grouped by the KEGG pathway of their KEGG reaction, so a group may be only a fragment of its pathway.

1. N-acetylglucosamine kinase, EC 2.7.1.59
   N-Acetyl-D-glucosamine + ATP -> N-Acetyl-D-glucosamine 6-phosphate + ADP + H+  (cytosol)

2. N-acetylmuramate 6-phosphate hydrolase, EC 4.2.1.126
   N-acetylmuramate 6-phosphate + H2O -> N-Acetyl-D-glucosamine 6-phosphate + D-Lactate  (cytosol)

3. UTP-glucose-1-phosphate uridylyltransferase (irreversible), EC 2.7.7.64, 2.7.7.9
   D-Glucose 1-phosphate + H+ + UTP -> Diphosphate + UDPglucose  (cytosol)
   Genes: Ir9_Mm_00470

4. Mannose 1 phosphate guanylyltransferase, EC 2.7.7.13
   GTP + H+ + D-Mannose 1-phosphate -> GDP-D-mannose + Diphosphate  (cytosol)
   Genes: Ir9_Mm_00685 or Ir9_Mm_01259

5. Mannose-1-phosphate guanylyltransferase (GDP), EC 2.7.7.22
   GDP + H+ + D-Mannose 1-phosphate -> GDP-D-mannose + Phosphate  (cytosol)
   Genes: Ir9_Mm_00685 or Ir9_Mm_00686 or Ir9_Mm_01259

6. Phosphoglucosamine mutase, EC 5.4.2.10
   D-Glucosamine 1-phosphate <-> D-Glucosamine 6-phosphate  (cytosol)
   Genes: Ir9_Mm_00471 or Ir9_Mm_01203

7. Phosphomannomutase, EC 5.4.2.8
   D-Mannose 1-phosphate <-> D-Mannose 6-phosphate  (cytosol)
   Genes: Ir9_Mm_01203

8. UDP-N-acetylglucosamine 1-carboxyvinyltransferase, EC 2.5.1.7
   Phosphoenolpyruvate + UDP-N-acetyl-D-glucosamine -> Phosphate + UDP-N-acetyl-3-O-(1-carboxyvinyl)-D-glucosamine  (cytosol)
   Genes: Ir9_Mm_01009

9. UDP-N-acetylenolpyruvoylglucosamine reductase, EC 1.3.1.98
   H+ + NADPH + UDP-N-acetyl-3-O-(1-carboxyvinyl)-D-glucosamine -> NADP+ + UDP-N-acetylmuramate  (cytosol)
   Genes: Ir9_Mm_00473

Genes: Ir9_Mm_00470, Ir9_Mm_00685, Ir9_Mm_01259, Ir9_Mm_00686, Ir9_Mm_00471, Ir9_Mm_01203, Ir9_Mm_01009, Ir9_Mm_00473

Subsystem: Amino sugar and nucleotide sugar metabolism